# CLU (clusterin)

Organism: Homo sapiens
Source: CollecTRI2
Regulator class: candidate transcription cofactor
Content: signed links from curated resources and from text mining of abstracts (ExTRI2); counts in brackets are statements of an increase or a decrease

Activated targets (69):
- ABCB1 (ATP binding cassette subfamily B member 1): ExTRI2 (2 up, 1 down); PMID 25138053, 25600802, 24138987, 26743245
- AKT1 (AKT serine/threonine kinase 1): ExTRI2 (10 up, 0 down); PMID 26962868, 30565691, 25343293, 22012253, 31273033, 21270507, 23786771, 28767729 and 2 more
- AR (androgen receptor): ExTRI2; PMID 23786771
- ATG3 (autophagy related 3): ExTRI2; PMID 33261311
- ATG7 (autophagy related 7): ExTRI2; PMID 32504756
- BCL2 (BCL2 apoptosis regulator): ExTRI2 (4 up, 2 down); PMID 26550158, 23174100, 28064403, 32942336, 16675913, 25411798
- BDNF (brain derived neurotrophic factor): ExTRI2; PMID 36191679
- C16orf82 (chromosome 16 open reading frame 82): ExTRI2; PMID 31127190
- CCL2 (C-C motif chemokine ligand 2): ExTRI2 (2 up, 0 down); PMID 10653823, 22575505
- CCL20 (C-C motif chemokine ligand 20): ExTRI2; PMID 26826245
- CCL4 (C-C motif chemokine ligand 4): ExTRI2; PMID 22575505
- CCL5 (C-C motif chemokine ligand 5): ExTRI2; PMID 22575505
- CCND1 (cyclin D1): GOA
- CD209 (CD209 molecule): ExTRI2 (2 up, 0 down); PMID 26003430
- CD274 (CD274 molecule): ExTRI2 (2 up, 0 down); PMID 36482717
- CDH2 (cadherin 2): ExTRI2; PMID 22896337
- CDKN1B (cyclin dependent kinase inhibitor 1B): ExTRI2; PMID 23051594
- CDKN2A (cyclin dependent kinase inhibitor 2A): ExTRI2 (2 up, 0 down); PMID 23051594, 21464964
- CDKN2B (cyclin dependent kinase inhibitor 2B): ExTRI2; PMID 21464964
- CEBPA (CCAAT enhancer binding protein alpha): ExTRI2 (3 up, 0 down); PMID 33078455
- COL15A1 (collagen type XV alpha 1 chain): ExTRI2 (3 up, 0 down); PMID 34853731
- CSF2 (colony stimulating factor 2): ExTRI2; PMID 34020271
- CSN2 (casein beta): ExTRI2; PMID 17274979
- CTNNB1 (catenin beta 1): ExTRI2; PMID 25600802
- CTSK (cathepsin K): ExTRI2; PMID 22569264
- CXCL8 (C-X-C motif chemokine ligand 8): ExTRI2 (2 up, 1 down); PMID 10653823, 34020271, 17056579, 11668329, 22166956
- DKK1 (dickkopf Wnt signaling pathway inhibitor 1): ExTRI2 (2 up, 0 down); PMID 23164821
- EGR1 (early growth response 1): ExTRI2 (2 up, 0 down); PMID 21099169
- FKBP4 (FKBP prolyl isomerase 4): ExTRI2; PMID 23786771
- FN1 (fibronectin 1): ExTRI2 (2 up, 2 down); PMID 22052058, 22896337, 19166932
- GGH (gamma-glutamyl hydrolase): ExTRI2; PMID 24080898
- GSK3B (glycogen synthase kinase 3 beta): ExTRI2 (2 up, 0 down); PMID 21270507
- HGF (hepatocyte growth factor): ExTRI2 (2 up, 0 down); PMID 21282577
- HSPA5 (heat shock protein family A (Hsp70) member 5): ExTRI2 (2 up, 0 down); PMID 23457489
- IFNG (interferon gamma): ExTRI2; PMID 20729304
- INS (insulin): ExTRI2; PMID 17512083
- KLF10 (KLF transcription factor 10): GOA
- KLF5 (KLF transcription factor 5): ExTRI2 (3 up, 0 down); PMID 33078455
- LAMP2 (lysosome associated membrane protein 2): ExTRI2 (2 up, 0 down); PMID 31183612, 32504756
- LRP1 (LDL receptor related protein 1): ExTRI2; PMID 31273033
- LRP2 (LDL receptor related protein 2): ExTRI2 (2 up, 1 down); PMID 29563234, 18321852, 29370749
- MAP1LC3B (microtubule associated protein 1 light chain 3 beta): ExTRI2; PMID 32504756
- MAPK1 (mitogen-activated protein kinase 1): ExTRI2 (3 up, 1 down); PMID 31273033, 19218870, 35626071
- MRC1 (mannose receptor C-type 1): ExTRI2; PMID 35218723
- MUC5AC (mucin 5AC, oligomeric mucus/gel-forming): ExTRI2; PMID 29316784
- MYOG (myogenin): ExTRI2; PMID 30967152
- NEUROG3 (neurogenin 3): ExTRI2; PMID 17512083
- NFE2L2 (NFE2 like bZIP transcription factor 2): ExTRI2 (2 up, 0 down); PMID 33060605
- NPPA (natriuretic peptide A): ExTRI2; PMID 29891738
- NPPB (natriuretic peptide B): ExTRI2; PMID 29891738
- NTRK2 (neurotrophic receptor tyrosine kinase 2): ExTRI2 (2 up, 0 down); PMID 36191679
- NUP62 (nucleoporin 62): ExTRI2; PMID 32942336
- PDX1 (pancreatic and duodenal homeobox 1): ExTRI2; PMID 17512083
- PGP (phosphoglycolate phosphatase): ExTRI2; PMID 26743245
- POMC (proopiomelanocortin): ExTRI2 (4 up, 0 down); PMID 24080898
- PPARG (peroxisome proliferator activated receptor gamma): ExTRI2 (3 up, 0 down); PMID 33078455
- PRL (prolactin): ExTRI2; PMID 24080898
- S100A4 (S100 calcium binding protein A4): ExTRI2 (4 up, 0 down); PMID 29400663
- SFTPC (surfactant protein C): ExTRI2 (2 up, 0 down); PMID 28954633
- SOX2 (SRY-box transcription factor 2): ExTRI2; PMID 36779631
- STAT3 (signal transducer and activator of transcription 3): ExTRI2 (3 up, 0 down); PMID 34175824, 28767729, 24825475
- TIAM1 (TIAM Rac1 associated GEF 1): ExTRI2; PMID 22166956
- TLR4 (toll like receptor 4): ExTRI2 (2 up, 0 down); PMID 36288690
- TNF (tumor necrosis factor): ExTRI2 (16 up, 4 down); PMID 17359935, 21099169, 31938213, 27965092, 29428944, 22575505, 32516132, 24569077 and 1 more
- TRPM2 (transient receptor potential cation channel subfamily M member 2): ExTRI2; PMID 36870313
- TTR (transthyretin): ExTRI2; PMID 25478940
- TWIST1 (twist family bHLH transcription factor 1): ExTRI2; PMID 22896337
- VEGFA (vascular endothelial growth factor A): ExTRI2 (3 up, 0 down); PMID 23616046, 26716898, 31428526
- YBX1 (Y-box binding protein 1): ExTRI2; PMID 21987172

Repressed targets (78):
- ABCG1 (ATP binding cassette subfamily G member 1): ExTRI2; PMID 37392222
- ACTA1 (actin alpha 1, skeletal muscle): ExTRI2; PMID 36131026
- AGTR1 (angiotensin II receptor type 1): ExTRI2 (0 up, 3 down); PMID 25148511
- AGTRAP (angiotensin II receptor associated protein): ExTRI2 (0 up, 3 down); PMID 25148511
- APOA1 (apolipoprotein A1): ExTRI2 (0 up, 2 down); PMID 30659075, 37392222
- APOC2 (apolipoprotein C2): ExTRI2; PMID 12047389
- APP (amyloid beta precursor protein): ExTRI2 (2 up, 9 down); PMID 14741101, 33251792, 33517893, 28701379, 30704515, 29370749, 23521156, 31077261 and 2 more
- ATP7A (ATPase copper transporting alpha): ExTRI2 (0 up, 3 down); PMID 22130675, 21242307
- ATP7B (ATPase copper transporting beta): ExTRI2 (0 up, 4 down); PMID 22130675, 21242307
- BAK1 (BCL2 antagonist/killer 1): ExTRI2 (0 up, 2 down); PMID 28064403
- BAX (BCL2 associated X, apoptosis regulator): ExTRI2 (4 up, 8 down); PMID 31938213, 29428944, 28064403, 28767729, 32942336, 16113678, 25411798, 21042904
- BCL2L1 (BCL2 like 1): ExTRI2 (0 up, 2 down); PMID 18075502
- BECN1 (beclin 1): ExTRI2 (1 up, 1 down); PMID 32942336, 32504756
- C9 (complement C9): ExTRI2; PMID 32849183
- CASP3 (caspase 3): ExTRI2 (1 up, 2 down); PMID 15538973, 24336744, 19710412
- CASP8 (caspase 8): ExTRI2; PMID 25411798
- CD14 (CD14 molecule): ExTRI2; PMID 16955214
- CDC25C (cell division cycle 25C): ExTRI2 (0 up, 2 down); PMID 27198502
- CDH1 (cadherin 1): ExTRI2 (1 up, 1 down); PMID 22949882, 23525048, 19166932, 34735874
- CDK1 (cyclin dependent kinase 1): ExTRI2; PMID 27198502
- CDKN1A (cyclin dependent kinase inhibitor 1A): ExTRI2 (1 up, 3 down); PMID 35397747, 20307318, 20032585, 15492264
- COL10A1 (collagen type X alpha 1 chain): ExTRI2; PMID 32516132
- COL11A2 (collagen type XI alpha 2 chain): ExTRI2 (0 up, 2 down); PMID 28064403
- COL1A2 (collagen type I alpha 2 chain): ExTRI2; PMID 36131026
- CX3CL1 (C-X3-C motif chemokine ligand 1): ExTRI2; PMID 19696405
- CYBA (cytochrome b-245 alpha chain): ExTRI2; PMID 26391229
- CYBB (cytochrome b-245 beta chain): ExTRI2 (0 up, 2 down); PMID 26391229, 31113434
- CYP46A1 (cytochrome P450 family 46 subfamily A member 1): ExTRI2; PMID 37392222
- DNMT1 (DNA methyltransferase 1): ExTRI2; PMID 28400476
- FOS (Fos proto-oncogene, AP-1 transcription factor subunit): ExTRI2, GOA (1 up, 1 down); PMID 12409141
- GJA1 (gap junction protein alpha 1): ExTRI2; PMID 16775601
- GSTK1 (glutathione S-transferase kappa 1): ExTRI2; PMID 10066740
- ICAM1 (intercellular adhesion molecule 1): ExTRI2 (0 up, 2 down); PMID 31614179, 19696405
- IL18 (interleukin 18): ExTRI2; PMID 35439851
- IL1B (interleukin 1 beta): ExTRI2 (0 up, 3 down); PMID 31938213, 29428944, 35439851
- IL6 (interleukin 6): ExTRI2 (1 up, 3 down); PMID 35705674, 34020271, 17056579
- LALBA (lactalbumin alpha): ExTRI2; PMID 11904161, 10066740
- LIMK1 (LIM domain kinase 1): ExTRI2; PMID 35567755
- LYZ (lysozyme): ExTRI2; PMID 17407782
- MAP1LC3A (microtubule associated protein 1 light chain 3 alpha): ExTRI2 (1 up, 1 down); PMID 31183612, 32942336
- MAPK14 (mitogen-activated protein kinase 14): ExTRI2; PMID 25343293
- MITF (melanocyte inducing transcription factor): ExTRI2; PMID 28887822
- MMP13 (matrix metallopeptidase 13): ExTRI2 (0 up, 2 down); PMID 35705674, 32516132
- MMP2 (matrix metallopeptidase 2): ExTRI2 (0 up, 3 down); PMID 22949882, 23525048, 21630085, 22440257, 31885575
- MMP25 (matrix metallopeptidase 25): ExTRI2 (0 up, 2 down); PMID 12860995
- MMP3 (matrix metallopeptidase 3): ExTRI2; PMID 22440257
- MMP7 (matrix metallopeptidase 7): ExTRI2; PMID 22440257
- MMP9 (matrix metallopeptidase 9): ExTRI2 (11 up, 7 down); PMID 21742938, 22575505, 34735874, 24008723, 22613415, 27965092, 19696405, 24085798 and 4 more
- NLRP3 (NLR family pyrin domain containing 3): ExTRI2; PMID 35439851
- NOS1 (nitric oxide synthase 1): ExTRI2; PMID 34242654
- NOX1 (NADPH oxidase 1): ExTRI2; PMID 24684302
- NOX4 (NADPH oxidase 4): ExTRI2; PMID 32516132
- NR1H3 (nuclear receptor subfamily 1 group H member 3): ExTRI2; PMID 23515283
- NSFL1C (NSFL1 cofactor): ExTRI2; PMID 31113434
- PCNA (proliferating cell nuclear antigen): ExTRI2; PMID 19137541
- PHLPP1 (PH domain and leucine rich repeat protein phosphatase 1): ExTRI2 (1 up, 1 down); PMID 30565691
- PKN2 (protein kinase N2): ExTRI2; PMID 35567755
- PPP2CA (protein phosphatase 2 catalytic subunit alpha): ExTRI2 (0 up, 2 down); PMID 25343293
- PTEN (phosphatase and tensin homolog): ExTRI2; PMID 30565691
- PTTG1 (PTTG1 regulator of sister chromatid separation, securin): ExTRI2; PMID 23051594
- ROCK1 (Rho associated coiled-coil containing protein kinase 1): ExTRI2; PMID 35626071
- RUBCN (rubicon autophagy regulator): ExTRI2; PMID 31183612
- SERPINE1 (serpin family E member 1): ExTRI2 (0 up, 2 down); PMID 22052058
- SMAD3 (SMAD family member 3): ExTRI2 (0 up, 2 down); PMID 22052058, 36131026
- SPINK5 (serine peptidase inhibitor Kazal type 5): ExTRI2; PMID 11884543
- SREBF1 (sterol regulatory element binding transcription factor 1): ExTRI2 (0 up, 7 down); PMID 23515283, 29563234
- SYT1 (synaptotagmin 1): ExTRI2 (0 up, 2 down); PMID 31938213, 29428944
- TGFB1 (transforming growth factor beta 1): ExTRI2; PMID 29563234
- TGM2 (transglutaminase 2): ExTRI2; PMID 30967152
- TNFRSF1A (TNF receptor superfamily member 1A): ExTRI2; PMID 11067863
- TP53 (tumor protein p53): ExTRI2 (0 up, 4 down); PMID 20032585, 12882985, 11690557
- TP63 (tumor protein p63): ExTRI2 (0 up, 2 down); PMID 28954633
- TYR (tyrosinase): ExTRI2; PMID 28887822
- USP7 (ubiquitin specific peptidase 7): ExTRI2; PMID 33768140
- VCAM1 (vascular cell adhesion molecule 1): ExTRI2 (0 up, 2 down); PMID 31614179, 19696405
- VIM (vimentin): ExTRI2; PMID 34735874
- WEE1 (WEE1 G2 checkpoint kinase): ExTRI2; PMID 27198502
- ZEB1 (zinc finger E-box binding homeobox 1): ExTRI2; PMID 36426859

Targets with no sign in the literature, given a positive sign by the database's default rules (22):
- NDUFS3 (NADH:ubiquinone oxidoreductase core subunit S3): ExTRI2; PMID 30713657
- ITM2B (integral membrane protein 2B): ExTRI2; PMID 34298087
- PTK2B (protein tyrosine kinase 2 beta): ExTRI2; PMID 28973302, 36470481
- MSH2 (mutS homolog 2): ExTRI2; PMID 29133960
- PLXNA4 (plexin A4): ExTRI2; PMID 27378688
- LY96 (lymphocyte antigen 96): ExTRI2; PMID 36288690
- SNAI2 (snail family transcriptional repressor 2): ExTRI2; PMID 19166932
- MAPT (microtubule associated protein tau): ExTRI2; PMID 25051234
- MSH6 (mutS homolog 6): ExTRI2; PMID 29133960
- ELN (elastin): ExTRI2; PMID 17872975, 15217819
- EDN1 (endothelin 1): ExTRI2; PMID 11668329
- OGG1 (8-oxoguanine DNA glycosylase): ExTRI2; PMID 29133960
- FDPS (farnesyl diphosphate synthase): ExTRI2; PMID 25138053
- CAT (catalase): ExTRI2; PMID 10066740
- BRCA1 (BRCA1 DNA repair associated): ExTRI2; PMID 29133960
- RMDN1 (regulator of microtubule dynamics 1): ExTRI2; PMID 25051234
- LEP (leptin): ExTRI2; PMID 12824284
- FH (fumarate hydratase): ExTRI2; PMID 15785233
- EPHX2 (epoxide hydrolase 2): ExTRI2; PMID 28973302, 36470481
- APOB (apolipoprotein B): ExTRI2; PMID 31672573
- MBP (myelin basic protein): ExTRI2; PMID 18620027
- KHDRBS1 (KH RNA binding domain containing, signal transduction associated 1): ExTRI2; PMID 26709877
